RRN3 (RNA polymerase I transcription factor RRN3)
Homo sapiens, CollecTRI2

Regulator class: candidate transcription cofactor
Content: signed links from curated resources and from text mining of abstracts (ExTRI2); counts in brackets are statements of an increase or a decrease

Activated targets (2):
- PCNA (proliferating cell nuclear antigen): ExTRI2; PMID 25691158, 25883228
- POLI (DNA polymerase iota): ExTRI2 (2 up, 1 down); PMID 15004009, 11265758, 27485818, 19450626, 21940764, 15805466

Repressed targets (1):
- TP53 (tumor protein p53): ExTRI2; PMID 19036968

Targets with no sign in the literature, given a positive sign by the database's default rules (2):
- SIRT1 (sirtuin 1): ExTRI2; PMID 31110473
- TAF1C (TATA-box binding protein associated factor, RNA polymerase I subunit C): ExTRI2; PMID 19815529, 11250903
